Organism: Homo sapiens
Category: Metabolite Pathway / Metabolic

Description:
Tixocortol is a drug that is not metabolized by the human body as determined by current research and biotransformer analysis. Tixocortol passes through the liver and is then excreted from the body mainly through the kidney.

Proteins:
Solute carrier organic anion transporter family member 1B1 (SLCO1B1, Q9Y6L6)

Compounds and other labels in the diagram:
Liver

References:
PMID 29126136, PMID 10358072, PMID 10601278, PMID 10644574

Pathway: Tixocortol Drug Metabolism (SMP0130814, PW132482)